Modafinil
Mus musculus, Comparative Toxicogenomics Database, MeSH D000077408

Modafinil affects the expression of protein:
- Fos (PMID 19194377)

Interactions in context:
- SLC6A3 gene mutant form results in decreased susceptibility to Modafinil (PMID 11222668)
